PRY2 (SGD:S000001721)
GO-CAM causal activity model. Organism: Saccharomyces cerevisiae S288C.

Annotated activities:
- PRY2 acts in fatty acid transport [PMID 28365570]
- PRY2 acts in sterol transport [PMID 23027975]
- PRY2 has sterol binding [PMID 23027975]
Other statements:
- PRY2 (located in endoplasmic reticulum) [PMID 26928762]
- PRY2 (located in extracellular region) [PMID 11935221]
- PRY2 (located in fungal-type vacuole) [PMID 14562095]